Curated chemical-gene interactions, Comparative Toxicogenomics Database
Organism: Paracentrotus lividus

The compound results in decreased expression of mRNA:
- FGF9/16/20, SPP19L (PMID 25181703)

The compound results in increased expression of mRNA:
- HSP-1 (PMID 25181703)

The compound affects the expression of mRNA:
- SM30A (PMID 25181703)

Compound: spermine nitric oxide complex (MeSH C091861)
